Pathway figure: Effects of RSV on activation of SIRT1 signalling pathway
Paper: Revisiting Resveratrol as an Osteoprotective Agent: Molecular Evidence from In Vivo and In Vitro Studies. Haryati Ahmad Hairi, et al. Biomedicines. 2023 May;11(5). PMC10216404, F2
Automatic matches of the figure's words to Homo sapiens gene names (unchecked): SOX9, NFATC1, SIRT1, RUNX2, MSC, SOD2

Caption: The effects of RSV on activation of SIRT1 signalling pathway. The activation of the SIRT1-FoxO3a complex transcription in MSCs promote osteoblast differentiation while suppressing PPARγ and Sox9 to inhibit adipocyte and chondrocyte differentiation, respectively. Meanwhile, the transcriptional activity of SIRT1-FoxO increases SOD2 production to reduce ROS production and inhibits the NF-κB and signalling pathway, which favour osteoclastogenesis. Abbreviation: SIRT1: silent information regulator of transcription 1; FoxO: Forkhead box O; RunX2: runt-related transcription factor; PGC1α: peroxisome proliferator activated receptor gamma coactivator; ROS: Reactive Oxygen Species; SOD: Superoxide dismutase; NFATc1: nuclear factor-activated T cells; PPARγ: Peroxisome proliferator-activated receptors γ; NF-κB: Nuclear factor-κB; ALP: Alkaline phosphatase; Col1: Collagen type 1; OCN; Osteocalcin
